Automatic matches of the figure's words to Homo sapiens gene names (unchecked): PAK1, RAC1, CDC42, CD163

Caption: Model showing how PRRSV utilizes viral apoptotic mimicry and TIM-induced macropinocytosis as an alternative pathway to infect host cells. In addition to CME, TIM-1/4 recognizes PRRSV as apoptotic mimicry and induces macropinocytosis via the Rac1/Cdc42-Pak1 signaling pathway. PRRSV enters SNX5-macropinosomes via macropinocytosis as an alternative pathway, where CD163 functions as an indispensable receptor.
Paper: Porcine Reproductive and Respiratory Syndrome Virus Utilizes Viral Apoptotic Mimicry as an Alternative Pathway To Infect Host Cells. Xin Wei, et al. J Virol. 2020 Sep;94(17):e00709-20. PMC7431799, F10
Pathway figure: Model showing how PRRSV utilizes viral apoptotic mimicry and TIM-induced macropinocytosis as an alternative pathway to infect host cells
